Automatic matches of the figure's words to Homo sapiens gene names (unchecked): BASP1, MYC, MAX
Automatic matches of the figure's words to Mus musculus gene names (unchecked): Basp1, Myc, Max

Caption: Schematic diagram showing the proposed mechanism of MYC inhibition by excess BASP1 protein competing for binding to CaM. Binding of CaM to BASP1 or MYC is Ca2+‐dependent (Maekawa et al., ; Matsubara et al., ; Raffeiner et al., ). In addition to degradation by the ubiquitin–proteasome pathway, MYC is also specifically cleaved by calpains, Ca2+‐dependent proteases (Conacci‐Sorrell et al., ; Farrell and Sears, ; Gregory and Hann, ). Interference of BASP1 with the MYC : CaM interaction leads to enhanced MYC degradation and less nuclear entry. Mitogenic signaling, amplification, translocation, or retroviral transduction leads to MYC hyperactivation and subsequent deregulation of numerous transcriptional targets including strong repression of the tumor suppressor BASP1 gene (Hartl et al., ).
Paper: The brain acid‐soluble protein 1 (BASP1) interferes with the oncogenic capacity of MYC and its binding to calmodulin. Markus Hartl, et al. Mol Oncol. 2020 Mar;14(3):625-644. PMC7053243, F9
Pathway figure: Schematic diagram showing the proposed mechanism of MYC inhibition by excess BASP1 protein competing for binding to CaM
